A KEGG ortholog group

[Diseases]
  Primary ciliary dyskinesia (H00564)

[Functional classification]
  KEGG Orthology (KO) > Brite Hierarchies > Protein families: signaling and cellular processes > Cilium and associated proteins
  KEGG Orthology (KO) > Brite Hierarchies > Protein families: signaling and cellular processes > Cytoskeleton proteins
  Cilium and associated proteins > Motile cilia and associated proteins > Radial spoke
  Cytoskeleton proteins > Eukaryotic cytoskeleton proteins > Microtubules > Tubulin-binding proteins > Others

The ortholog described above: radial spoke head protein 1
KEGG ortholog K19755
Symbol: RSPH1

[Genes in model organisms]
  Homo sapiens (human): RSPH1
  Mus musculus (house mouse): Rsph1
  Drosophila melanogaster (fruit fly): Rsph1
  Rattus norvegicus (rat): Rsph1
  Danio rerio (zebrafish): rsph1

[References]
  Kott E et al. Loss-of-function mutations in RSPH1 cause primary ciliary dyskinesia with central-complex and radial-spoke defects. Am J Hum Genet 93:561-70 (2013) doi:10.1016/j.ajhg.2013.07.013
